Cytotoxic Vibrio T3SS1 Rewires Host Gene Expression to Subvert Cell Death Signaling and Activate Cell Survival Networks
Cytotoxic Vibrio T3SS1 Rewires Host Gene Expression to Subvert Cell Death Signaling and Activate Cell Survival Networks. Nicole J. De Nisco, et al. Sci Signal. ;10(479):eaal4501. PMC5662193, F6

Illustration of the action key POR3-differentially expressed genes in the cell survival network generated using Ingenuity®Pathway Analysis. The subcellular localization of the protein products of each gene and differential expression status (yellow, increased; blue, decreased) are depicted. Dotted lines denote indirect interactions. Orange lines indicate a gene expression state consistent with activation of cell survival; yellow lines indicate an expression state inconsistent with cell survival activation.

Candidate Homo sapiens genes, from OCR of the figure and alias matching: BMP4, ADAMTS1, CXCL8, CXCL2, CXCL1, PLAU, CCL2, IL6, FGF18, STC1, CSF2, CSF3, TNFSF9, LIF, IL21R, AMIGO2, THBD, ICAM1, NFKBIA, KIF1C, HSPB8, BCL2L2, SGK1, INSIG1, RFK, C2, SOD2, XIAP, F3, SOCS1, PTGS2, IER3, PRDM1, ZFP36, PMAIP1, RCAN1, CEBPD, IKZF2, CEBPB, ID2, NR4A1, KLF6, ATF3, TSC22D3, NR4A2, DUSP1, FOS, JUND, NR4A3, DUSP10, BHLHE40, KLF4, KLF2, JUN, SMAD6, CDKN1B, ZNF100, KLF5, PLK2, TWIST1, REST, NFIL3, EGR1
